MNXR167777: reaction in the MetaNetX namespace

Reaction: hexadecanedioyl-CoA (MNXM1101299) + (R)-carnitine (MNXM1105737) = CoA (MNXM727276) + O-hexadecanedioyl-L-carnitine (MNXM738245)
Mass and charge balanced.

The same reaction in each source database:
- Rhea 40283: hexadecanedioyl-CoA + (R)-carnitine = O-hexadecanedioyl-L-carnitine + CoA
